A KEGG ortholog group

[Diseases]
  Multinucleated neurons, anhydramnios, renal dysplasia, cerebellar hypoplasia, and hydranencephaly (H01937)

[Functional classification]
  KEGG Orthology (KO) > Brite Hierarchies > Protein families: genetic information processing > Membrane trafficking
  KEGG Orthology (KO) > Brite Hierarchies > Protein families: genetic information processing > Chromosome and associated proteins
  Membrane trafficking > Autophagy > Other autophagy associated proteins > Midbophagy
  Chromosome and associated proteins > Eukaryotic type > Centrosome formation proteins > Centriole proteins

Name of this ortholog: centrosomal protein CEP55
KEGG ortholog K16456
Symbol: CEP55

[Genes in model organisms]
  Homo sapiens (human): CEP55
  Mus musculus (house mouse): Cep55
  Rattus norvegicus (rat): Cep55
  Danio rerio (zebrafish): cep55l

[References]
  Fabbro M et al. Cdk1/Erk2- and Plk1-dependent phosphorylation of a centrosome protein, Cep55, is required for its recruitment to midbody and cytokinesis. Dev Cell 9:477-88 (2005) doi:10.1016/j.devcel.2005.09.003
